Pathway figure: Retinoid Pathway
Paper: Effect of Radiation on the Essential Nutrient Homeostasis and Signaling of Retinoids in a Non-human Primate Model with Minimal Bone Marrow Sparing. Jianshi Yu, et al. Health Phys. ;121(4):406-418. PMC8549574, F1

Caption: Schematic representation of vitamin A metabolism leading to the formation of bioactive metabolite, all-trans retinoic acid (RA), which is a ligand for nuclear hormone receptors involved in gene transcription. The dietary sources of vitamin A are either preformed retinol and retinyl esters or provitamin A precursors, such as all-trans-β-carotene. Arrows indicate the enzymes involved in retinoid metabolism.
